# ALK
Organism: Homo sapiens
Protein name: ALK tyrosine kinase receptor

Receptors in cell-cell communication lists:
MDK (Midkine): listed by HPMR (via LIANA); most lists have ligand and receptor the other way round